Regulated operon: ytcG
Organism: Bacillus subtilis 168
Source: DBTBS 4.1

Genes
Genes Synonyms Direction Genome position Function COG ID
ytcG
- 2965681..2966139 COG1327K

Operon evidence: Genome analysis
Reference: Lapidus A, et al. (1997), Genbank AF008220

Promoters

No Data

Terminator

Terminator sequence Absolute position Position from stop codon Free energy [kcal/mol] Downstream of
TAAAAGAGCTAAGAGGATTCTTCTAGCTCTTTTCTCATGTGCAA
     >>>>>>>>>>>   <<<<<<<<<<
2965655..2965678
3..26
-11.9
ytcG
